STMN1: innate immunity interactions
Curated in InnateDB. Organism: Homo sapiens.

- EP300 interacts with STMN1 (physical association; STMN1 dna). chromatin immunoprecipitation assays, T cell, T-lymphocyte cell line, PMID 15286281
- Phosphorylation of STMN1 by PAK1 (phosphorylation; PAK1 as enzyme, STMN1 as enzyme target). protein kinase assay, PMID 14645234
- Ubiquitination reaction involving STMN1 and UBB (ubiquitination reaction). ubiquitinase assay, T cell, T-lymphocyte cell line, PMID 24816145